Organism: Yersinia pestis bv. Antiqua (strain Angola)

Member: 7-cyano-7-deazaguanine synthase, gene queC (YpAngola_A3046), UniProt A9QZP5, EC 6.3.4.20
  7-carboxy-7-carbaguanine + NH4(+) + 2 ATP => 7-cyano-7-carbaguanine + 2 AMP + 2 diphosphate + 2 H(+) [RHEA:27982]
  7-carboxy-7-carbaguanine + ATP + H(+) => 7-carboxyadenylyl-7-carbaguanine + diphosphate [RHEA:85175]
  7-carboxyadenylyl-7-carbaguanine + NH4(+) => 7-amido-7-carbaguanine + AMP + 2 H(+) [RHEA:85179]
  7-amido-7-carbaguanine + ATP => 7-iminomethyladenylyl-7-carbaguanine + diphosphate [RHEA:85183]
  7-iminomethyladenylyl-7-carbaguanine => 7-cyano-7-carbaguanine + AMP + H(+) [RHEA:85187]
  Cofactors: Zn(2+)
  Function: Catalyzes the ATP-dependent conversion of 7-carboxy-7-deazaguanine (CDG) to 7-cyano-7-deazaguanine (preQ(0)).
  Evidence for the pathway: by sequence model

Pathway: 7-cyano-7-deazaguanine biosynthesis (purine metabolism) in Yersinia pestis bv. Antiqua (strain Angola).
